Organism: Homo sapiens
Source: PhosphoSitePlus regulatory sites

Modified sites with a known effect (5):
- Y19 phosphorylation: LFMDDDSySHHSGLE | domain Caveolin | function: molecular association, regulation; intracellular localization; phosphorylation | process: cell growth, induced; cell adhesion, induced; transcription, inhibited; signaling pathway regulation | protein binding: RASA1 (induced); ERK1 (induced); caveolin-1 (induced) | PMID 12091389; 15504032; 20455999; 22819829; 29371975
- S23 phosphorylation: DDSYSHHsGLEYADP | domain Caveolin | function: activity, induced | note: formation of caveolae | PMID 12743374
- Y27 phosphorylation: SHHSGLEyADPEKFA | domain Caveolin | function: intracellular localization; phosphorylation | process: cell growth, induced; transcription, inhibited | note: Smad3 phosphorylation inhibited, PAI-1 protein expression supressed | PMID 15504032; 22819829
- S36 phosphorylation: DPEKFADsDQDRDPH | domain Caveolin | function: activity, induced | note: formation of caveolae | PMID 12743374
- S135 phosphorylation: SVQTIWKsVTDVIIA | domain Caveolin | function: activity, induced | note: formation of caveolae | PMID 12743374

Protein: CAV2 (caveolin 2)
Protein type: Adaptor/scaffold; Motility/polarity/chemotaxis
UniProt: P51636
